A lipid-related gene of Rattus norvegicus (LIPID MAPS Proteome Database).

KEGG pathways: Biosynthesis of unsaturated fatty acids; Fatty acid elongation; Metabolic pathways
GO function: thiolester hydrolase activity (IEA)
GO process: acyl-CoA metabolic process (IEA); long-chain fatty acid metabolic process (IEA); saturated monocarboxylic acid metabolic process (IEA); unsaturated monocarboxylic acid metabolic process (IEA); very long-chain fatty acid metabolic process (IEA)
GO component: cytosol (IEA)
Domains: Acyl-CoA thioester hydrolase/bile acid-CoA amino acid N-acetyltransferase; Acyl-CoA thioesterase, long chain; Alpha/Beta hydrolase fold; BAAT/Acyl-CoA thioester hydrolase C-terminal

The entry described above is Acot3, acyl-CoA thioesterase 3 (Rattus norvegicus).